Erap1 (MGI:MGI:1933403)
GO-CAM causal activity model. Organism: Mus musculus.

Annotated activities:
- Erap1 has aminopeptidase activity [direct assay: PMID 11964289]
- Erap1 acts causally upstream of or within positive regulation of angiogenesis [mutant phenotype: PMID 11964289]
- Erap1 acts causally upstream of or within proteolysis [direct assay: PMID 23610143]
- Erap1 has peptidase activity [mutant phenotype: PMID 23610143]
Other statements:
- Erap1 (located in cytoplasm) [direct assay: PMID 11964289]